PARP6
Organism: Homo sapiens
Identifier: Q2NL67
Protein name: Protein mono-ADP-ribosyltransferase PARP6

Regulation collected from pathway and interaction resources:
- AR (Androgen receptor) regulates transcription of PARP6 [HTRIdb; PMID 20610535]
- FOXP3 (Forkhead box protein P3) regulates transcription of PARP6 [HTRIdb; PMID 20554955]

Intercellular roles and location: intracellular